3-chlorotoluene degradation II

Organisms with evidence: Pseudomonas putida
Source: MetaCyc
The source copy stores no step order; order and directions below are inferred from shared metabolites.

Steps:
1. 3-chlorotoluene + oxygen + 2 reduced ferredoxin [iron-sulfur] cluster + 2 H+ => 3-chlorobenzyl alcohol + 2 oxidized ferredoxin [iron-sulfur] cluster + H2O (EC 1.14.15.26; RXN-9908)
   enzyme: 3-chlorotoluene methyl-monooxygenase [Pseudomonas putida], encoded by xylM (P21395); located in membrane
2. 3-chlorobenzyl alcohol + NAD+ => H+ + 3-chlorobenzaldehyde + NADH (EC 1.1.1.90; RXN-9909)
   enzyme: 3-chlorobenzyl alcohol dehydrogenase [Pseudomonas putida], encoded by xylB (P39849)
3. 3-chlorobenzaldehyde + H2O + NAD+ => 3-chlorobenzoate + NADH + 2 H+ (EC 1.2.1.28; RXN-9910)
   enzyme: 3-chlorobenzaldehyde dehydrogenase [Pseudomonas putida], encoded by xylC (P43503)

Genes (3): xylM, xylB, xylC

Identifier: PWY-6104
Pathway class: 3 Chlorotoluene Degradation
Expected taxonomic range: Bacteria
Key reactions: 3-chlorotoluene methyl-monooxygenase
